SGT1 (SGD:S000005583)
GO-CAM causal activity model. Organism: Saccharomyces cerevisiae S288C.

Annotated activities:
- SGT1 acts in kinetochore assembly [PMID 10445024]
- SGT1 acts in protein-containing complex assembly (output CBF3 complex) [PMID 15090617]
- SGT1 has protein-folding chaperone binding [PMID 16945921]
- SGT1 has protein-macromolecule adaptor activity [PMID 16945921]
Other statements:
- SGT1 (part of ubiquitin ligase complex) [PMID 10445024]